A compound

[Properties]
* Formula: C8H10
* Exact mass: 106.0783
* Mol weight: 106.16

This compound is Xylene.
KEGG compound C19551

[Comment]
* Generic compound in reaction hierarchy
* o-Xylene
* m-Xylene
* p-Xylene

[Cross-references]
* CAS: 1330-20-7
* PubChem: 124490223
* ChEBI: 27338
